Benzoate degradation in Acinetobacter baumannii AB5075
Subsystem of Curated model of A. baumannii AB5075 (BioModels MODEL2406250009), a genome-scale metabolic model of Acinetobacter baumannii AB5075. It holds 16 reactions and 26 genes.
The model assigns no subsystems; reactions are grouped by the KEGG pathway of their KEGG reaction, so a group may be only a fragment of its pathway.

1. 3-hydroxypimeloyl-CoA dehydrogenase, EC 1.1.1.35, 1.1.1.259
   Nicotinamide adenine dinucleotide + 3-Hydroxypimelyl-CoA <-> H+ + Nicotinamide adenine dinucleotide - reduced + 3-Oxopimeloyl-CoA  (cytosol)
   Genes: ABUW_2623

2. Oxopimelylcoa:glutarylcoa acyltransferase, EC 2.3.1.16, 2.3.1.-
   Coenzyme A + 3-Oxopimeloyl-CoA <-> Acetyl-CoA + 5 H+ + Glutaryl-CoA  (cytosol)
   Genes: ABUW_2471

3. Acetyl-CoA C-acetyltransferase, EC 2.3.1.9
   2 Acetyl-CoA <-> Acetoacetyl-CoA + Coenzyme A  (cytosol)
   Genes: ABUW_1872 or ABUW_0647 or ABUW_0638 or ABUW_1674 or ABUW_3573

4. 3-ketoacyl-CoA thiolase, EC 2.3.1.9
   Acetoacetyl-CoA + Coenzyme A -> 2 Acetyl-CoA  (cytosol)
   Genes: ABUW_1674 or ABUW_0647 or ABUW_3573

5. 4 hydroxybenzoate NADPHoxygen oxidoreductase  3 hydroxylating, EC 1.14.13.33, 1.14.13.2
   4-Hydroxybenzoate + H+ + Nicotinamide adenine dinucleotide phosphate - reduced + O2 -> H2O + Nicotinamide adenine dinucleotide phosphate + 3,4-Dihydroxybenzoate  (cytosol)
   Genes: ABUW_2487

6. Protocatechuate 3 4 dioxygenase, EC 1.13.11.3
   O2 + 3,4-Dihydroxybenzoate -> 2 H+ + Cis,cis-Butadiene-1,2,4-tricarboxylate  (cytosol)
   Genes: ABUW_1838 and ABUW_1839

7. Benzoate 1,2-dioxygenase, EC 1.14.12.10
   H+ + Nicotinamide adenine dinucleotide - reduced + O2 + Benzoate -> Nicotinamide adenine dinucleotide + Cis-1,2-Dihydroxycyclohexa-3,5-diene-1-carboxylate  (cytosol)
   Genes: (ABUW_2711 and ABUW_2712) or (ABUW_2081 and ABUW_2082) or (ABUW_2711 and ABUW_2710 and ABUW_2712)

8. 1,2-dihydrodihydroxybenzoate dehydrogenase, EC 1.3.1.25
   Nicotinamide adenine dinucleotide + Cis-1,2-Dihydroxycyclohexa-3,5-diene-1-carboxylate -> CO2 + Nicotinamide adenine dinucleotide - reduced + Catechol  (cytosol)
   Genes: ABUW_2713

9. Catechol 1,2-dioxygenase;, EC 1.13.11.1
   O2 + Catechol -> 2 H+ + Cis,cis-Muconate  (cytosol)
   Genes: ABUW_1875

10. Cyclohexa-1,5-dienecarbonyl-CoA hydro-lyase, EC 4.2.1.100
   H2O + Cyclohexa-1,5-dienecarbonyl-CoA <-> 6-Hydroxycyclohex-1-ene-1-carboxyl-CoA  (cytosol)

11. 6-hydroxycyclohex-1-ene-1-carbonyl CoA dehydrogenase, EC 1.1.1.368
   Nicotinamide adenine dinucleotide + 6-Hydroxycyclohex-1-ene-1-carboxyl-CoA <-> 5 H+ + Nicotinamide adenine dinucleotide - reduced + 6-oxocyclohex-1-ene-1-carboxyl-CoA  (cytosol)

12. 3-hydroxyacyl-CoA dehydratase (3-hydroxybutanoyl-CoA), EC 4.2.1.55, 4.2.1.150, 4.2.1.17
   (S)-3-Hydroxybutanoyl-CoA <-> Crotonoyl-CoA + H2O  (cytosol)
   Genes: ABUW_3572 or ABUW_0488 or ABUW_3307 or ABUW_3779

13. 6-oxo-cyclohex-1-ene-carbonyl-CoA hydrolase, EC 3.7.1.21
   3-Hydroxypimelyl-CoA -> 4 H+ + 2 H2O + 6-oxocyclohex-1-ene-1-carboxyl-CoA  (cytosol)

14. 3-oxoadipate enol-lactone hydrolase, EC 3.1.1.24
   H2O + 5-Oxo-4,5-dihydrofuran-2-acetate -> H+ + 3-Oxoadipate  (cytosol)
   Genes: ABUW_1871

15. 3-oxoadipate CoA-transferase, EC 2.8.3.6
   Succinyl-CoA + 3-Oxoadipate -> 3-Oxoadipyl-CoA + Succinate  (cytosol)
   Genes: (ABUW_1832 and ABUW_1874) or (ABUW_1873 and ABUW_1874)

16. 3-oxoadipyl-CoA thiolase, EC 2.3.1.174, 2.3.1.16
   Coenzyme A + 3-Oxoadipyl-CoA -> Acetyl-CoA + Succinyl-CoA  (cytosol)
   Genes: ABUW_1872 or ABUW_2527